Organism: Homo sapiens
Source: CollecTRI2
Regulator class: DNA-binding transcription factor
Content: signed links from curated resources and from text mining of abstracts (ExTRI2); counts in brackets are statements of an increase or a decrease

Activated targets (2):
- CDKN1B (cyclin dependent kinase inhibitor 1B): ExTRI2; PMID 17137575
- TP53 (tumor protein p53): ExTRI2; PMID 28848158

Repressed targets (2):
- BCL2 (BCL2 apoptosis regulator): ExTRI2; PMID 28848158
- BCL2L1 (BCL2 like 1): ExTRI2; PMID 18384939

Regulator: ZNF23 (zinc finger protein 23)
